glycolysis IV (plant cytosol) in Acinetobacter baylyi ADP1
Subsystem of OptFlux repository model iAbaylyiV4, a genome-scale metabolic model of Acinetobacter baylyi ADP1. It holds 1 reaction and 1 gene.
The model file names no subsystems; reactions are grouped by the subsystem or pathway that their identifiers have in BiGG, VMH, KEGG or MetaCyc, so a group may be only a fragment of its pathway.

reaction | equation | compartment | EC | gene rule | PMID
glyceraldehyde-3-phosphate dehydrogenase (nadp+) | nadp + glyceraldehyde-3-phosphate + h2o → 3-phosphoglycerate + nadph | cytosol | - | ACIAD_RS02485 [ACIAD0546] | -